Pathway figure: Suggested mechanisms of action of fenugreek on milk synthesis and secretion
Paper: Fenugreek Stimulates the Expression of Genes Involved in Milk Synthesis and Milk Flow through Modulation of Insulin/GH/IGF-1 Axis and Oxytocin Secretion. Thomas Sevrin, et al. Genes (Basel). 2020 Oct;11(10):1208. PMC7602737, F5
Text mining of the figure suggests these Homo sapiens genes: OXT, IGF1, INSR, GHR, OXTR, AKT1, MTOR, CSN2, LALBA, CPT1A, LPL, UGP2, ACADS, FASN, FABP3
Text mining of the figure suggests these Mus musculus genes: Oxt, Gh, Insr, Ghr, Oxtr, Akt1, Mtor, Csn2, Lalba, Cpt1a, Lpl, Lp1, Ugp2, Acads, Fasn, Fabp3

Caption: Suggested mechanisms of action of fenugreek on milk synthesis and secretion. Green arrows denote positive activation, bold and thin arrows represent main and secondary fenugreek action pathways, respectively. Dotted lines represent hypothetical pathway of action. Dark and light green boxes represent significant or trend increase respectively of gene expression or plasma concentration overall for upper box and at each lactation period for lower boxes. White boxes depict the lack of modulation by fenugreek.
